Molybdopterin biosynthesis in Alkaliphilus metalliredigens (strain QYMF)

Class: Cofactor biosynthesis

Member: GTP 3',8-cyclase, gene moaA (Amet_4096), UniProt A6TVF9, EC 4.1.99.22
  GTP + AH2 + S-adenosyl-L-methionine = (8S)-3',8-cyclo-7,8-dihydroguanosine 5'-triphosphate + 5'-deoxyadenosine + L-methionine + A + H(+) [RHEA:49576]
  Cofactors: [4Fe-4S] cluster
  Evidence for the pathway: by sequence model
